Organism: Mus musculus

Components:
Arid1a (AT-rich interactive domain-containing protein 1A, UniProt A2BH40)
Smarce1 (SWI/SNF-related matrix-associated actin-dependent regulator of chromatin subfamily E member 1, UniProt O54941)
Dpf3 (Zinc finger protein DPF3, UniProt P58269)
Actb (Actin, cytoplasmic 1, UniProt P60710)
Smarcc1 (SWI/SNF complex subunit SMARCC1, UniProt P97496)
Smarcd1 (SWI/SNF-related matrix-associated actin-dependent regulator of chromatin subfamily D member 1, UniProt Q61466)
Smarca2 (SWI/SNF-related matrix-associated actin-dependent regulator of chromatin subfamily A member 2, UniProt Q6DIC0)
Smarcd3 (SWI/SNF-related matrix-associated actin-dependent regulator of chromatin subfamily D member 3, UniProt Q6P9Z1)
Smarcc2 (SWI/SNF complex subunit SMARCC2, UniProt Q6PDG5)
Smarcd2 (SWI/SNF-related matrix-associated actin-dependent regulator of chromatin subfamily D member 2, UniProt Q99JR8)
Actl6b (Actin-like protein 6B, UniProt Q99MR0)
Smarcb1 (SWI/SNF-related matrix-associated actin-dependent regulator of chromatin subfamily B member 1, UniProt Q9Z0H3)

EC: 3.6.4
Evidence: biological system reconstruction evidence based on inference from background scientific knowledge used in manual assertion (ECO:0005547)
References: PMID 11790558, PMID 18809673, PMID 23644491, PMID 11073988, PMID 9843504, PMID 28408647, PMID 10884406, PMID 9845365, PMID 12620226

Complex: Muscle cell-specific SWI/SNF ATP-dependent chromatin remodeling complex, ACTL6B-ARID1A-SMARCA2 variant
Complex Portal accession: CPX-1244
Also called: muscle cell-specific SWI/SNF ATP-dependent chromatin remodelling complex; muscle cell-specific mammalian SWI/SNF complex; muscle cell-specific SWI/SNF ATP-dependent chromatin remodeling complex; muscle cell-specific BAF ATP-dependent chromatin remodelling complex; muscle cell-specific Brahma complex; muscle cell-specific SWI/SNF complex; muscle cell-specific SWItch/Sucrose Non-Fermentable complex; muscle cell-specific BAF complex; muscle cell-specific BRG1-associated factors complex; muscle cell-specific BRM-associated factors complex; muscle cell-specific mSWI/SNF complex

An ATP-dependent chromatin remodeling complex which is recruited to promoters and enhancers of target genes in muscle cells and alters chromatin structure. The precise process is undefined but the complex appears to reduce the superhelicity of the promoter region DNA around nucleosomes and may produce short DNA loops that are detached from the the nucleosomes, enabling access to the promoter region for a range of transcription factors and the pre-initiation complex (PIC). The complex also plays a role in double-strand break and nucleotide excision repair mechanisms and in the decatenation of newly replicated sister chromatids, a requirement for proper chromosome segregation during mitosis. Also targeted to chromatin by phosphatidylinositol-4,5-bisphosphate which promotes the complex binding to actin filaments. The complex additionally interacts with a range of nuclear receptors and the vitamin D receptor (Vdr, P48281) via Smarcd subunits. SWI/SNF complexes containing DPF3 are specific to muscle cells where they play an essential role in the development of heart and skeletal muscle cells. Also found in brown adipocytes where they regulate gene-expression of brown fat-selective genes. Acts as transcriptional repressor of neuronal genes in non-neuronal cells by interacting with the REST repressor complex and histone deacetylases (HDACs). In this variant of the complex transcriptional repression is probably driven by the presence of the Arid1a subunit. The SWI/SNF complexes have been reported as consisting of 8 to 14 subunits. It is likely that the two ATPases, Smarca2/Brm (this complex) and Smarca4/Brg1 (CPX-1245) do not co-occur in the same complex. Smarcd1 (Baf60a) and Smarcd2 (Baf60b) also may not co-occur. The following proteins may be associated with SWI/SNF (BAF) complex variants, with one or more from each family present in any given complex: Dpf2/Baf45d (Q61103), Brd9 (Q3UQU0), Ss18 (Q62280), Bcl11a (Q9QYE3), Bcl11b (Q99PV8), Bcl7a (Q9CXE2), Bcl7b (Q921K9), BCL7C (O08664). Mutations in several subunits affect tissue and developmental processes such as nervous system and cardiac development and maintenance of pluripotency resulting in tumorigenesis or the development of intellectual disorders.

Properties: MW approximately 2 MDa. May contain 2 instances of each subunit as calculated total MW for all subunits is approximately 1 MDa. While the complex is recruited to chromatin by lineage-specific transcription factors it also binds directly to the DNA via several of its subunits, such as Arid1a, Smarcb1 and Smarce1. Smarce1 also has DNA binding-bending activity. Dpf3 specifically binds acetylated histones 3 and 4: H3K14ac, H3K9ac, H4K5ac, h4K8ac, H4K12ac and H4K16ac.

Gene Ontology: regulation of G1/S transition of mitotic cell cycle (GO:2000045); positive regulation of double-strand break repair (GO:2000781); regulation of nucleotide-excision repair (GO:2000819); brahma complex (GO:0035060); chromatin remodeling (GO:0006338); double-stranded DNA binding (GO:0003690); ATPase activity (GO:0016887); chromatin (GO:0000785); regulation of mitotic metaphase/anaphase transition (GO:0030071); ATP binding (GO:0005524); DNA binding, bending (GO:0008301); phosphatidylinositol-4,5-bisphosphate binding (GO:0005546); positive regulation of cell differentiation (GO:0045597); regulation of transcription from RNA polymerase II promoter (GO:0006357); regulation of G0 to G1 transition (GO:0070316); positive regulation of myoblast differentiation (GO:0045663); ATPase-dependent chromatin remodeler activity (GO:0140658)